Streptozocin (part 20 of 25)
Rattus norvegicus, Comparative Toxicogenomics Database, MeSH D013311

- [Streptozocin results in increased lipid oxidation] which results in increased abundance of Thiobarbituric Acid Reactive Substances, in Liver (PMID 16177186, 30657622)
- [Streptozocin results in increased lipid oxidation] which results in increased abundance of Thiobarbituric Acid Reactive Substances, in Heart (PMID 28648635)
- [Streptozocin results in increased lipid oxidation] which results in increased abundance of Thiobarbituric Acid Reactive Substances, in Eye (PMID 30657622)
- [Streptozocin results in increased lipid oxidation] which results in increased abundance of Thiobarbituric Acid Reactive Substances, in Brain (PMID 30657622)
- Thioctic Acid inhibits the reaction [[Streptozocin results in increased lipid oxidation] which results in increased abundance of Malondialdehyde], in Kidney (PMID 38602238)
- vanillin inhibits the reaction [[Fructose co-treated with Streptozocin] results in increased lipid oxidation], in Testis (PMID 33823243)
- vanillin inhibits the reaction [[[Fructose co-treated with Streptozocin] results in increased lipid oxidation] which results in increased abundance of Malondialdehyde], in Testis (PMID 33823243)
- myricetin inhibits the reaction [[Streptozocin co-treated with Cadmium] affects lipoprotein biosynthetic process], in Plasma (PMID 25240712)
- [Streptozocin co-treated with Cadmium] affects lipoprotein biosynthetic process, in Plasma (PMID 25240712)
- [Dietary Fats co-treated with Streptozocin] results in decreased locomotion involved in locomotory behavior (PMID 35702883)
- Phycocyanin inhibits the reaction [Streptozocin results in decreased locomotion involved in locomotory behavior] (PMID 32805344)
- repaglinide inhibits the reaction [[Dietary Fats co-treated with Streptozocin] results in decreased locomotion involved in locomotory behavior] (PMID 35702883)
- Rivastigmine inhibits the reaction [Streptozocin results in decreased locomotion involved in locomotory behavior] (PMID 32805344)
- Streptozocin results in decreased locomotion involved in locomotory behavior (PMID 32805344, 38865809)
- INS1 protein inhibits the reaction [Streptozocin results in decreased locomotory exploration behavior] (PMID 34352274)
- myrsinoic acid B inhibits the reaction [Streptozocin results in decreased locomotory exploration behavior] (PMID 34352274)
- Streptozocin results in decreased locomotory exploration behavior (PMID 34352274)
- Flutamide inhibits the reaction [Testosterone inhibits the reaction [Streptozocin results in decreased long-term memory]], in Brain (PMID 24902786)
- Letrozole inhibits the reaction [Testosterone inhibits the reaction [Streptozocin results in decreased long-term memory]], in Brain (PMID 24902786)
- Streptozocin results in decreased long-term memory, in Brain (PMID 24902786)
- Tamoxifen inhibits the reaction [Testosterone inhibits the reaction [Streptozocin results in decreased long-term memory]], in Brain (PMID 24902786)
- Testosterone inhibits the reaction [Streptozocin results in decreased long-term memory], in Brain (PMID 24902786)
- [Streptozocin co-treated with Tobacco Smoke Pollution] results in increased luteinization, in Ovary (PMID 30421503)
- Imatinib Mesylate inhibits the reaction [Streptozocin results in increased macrophage migration], in Pancreas (PMID 32710900)
- Streptozocin results in increased macrophage migration, in Pancreas (PMID 32710900)
- 2-hydroxy-4-methoxy benzoic acid inhibits the reaction [Streptozocin results in decreased magnesium ion transmembrane transport], in Erythrocytes, Membranes (PMID 23716880)
- Glyburide inhibits the reaction [Streptozocin results in decreased magnesium ion transmembrane transport], in Erythrocytes, Membranes (PMID 23716880)
- Streptozocin results in decreased magnesium ion transmembrane transport, in Erythrocytes, Membranes (PMID 23716880)
- Phosphocreatine inhibits the reaction [Streptozocin results in decreased maintenance of cell number], in Insulin-Secreting Cells (PMID 34455488)
- Streptozocin results in decreased maintenance of cell number, in Insulin-Secreting Cells (PMID 34455488, 35786680)
- cobaltiprotoporphyrin inhibits the reaction [Streptozocin results in decreased malonyl-CoA biosynthetic process], in Heart (PMID 22675305)
- Streptozocin results in decreased malonyl-CoA biosynthetic process, in Heart (PMID 22675305)
- [Butyric Acid co-treated with Dietary Fiber] inhibits the reaction [Streptozocin results in decreased maltose alpha-glucosidase activity], in Kidney (PMID 12428451)
- [Butyric Acid co-treated with Dietary Fiber] inhibits the reaction [Streptozocin results in increased maltose alpha-glucosidase activity], in Intestines (PMID 12428451)
- Butyric Acid inhibits the reaction [Streptozocin results in decreased maltose alpha-glucosidase activity], in Kidney (PMID 12428451)
- Butyric Acid inhibits the reaction [Streptozocin results in increased maltose alpha-glucosidase activity], in Intestines (PMID 12428451)
- Dietary Fiber inhibits the reaction [Streptozocin results in decreased maltose alpha-glucosidase activity], in Kidney (PMID 12428451)
- Dietary Fiber inhibits the reaction [Streptozocin results in increased maltose alpha-glucosidase activity], in Intestines (PMID 12428451)
- Streptozocin results in decreased maltose alpha-glucosidase activity, in Kidney (PMID 12428451)
- Streptozocin results in increased maltose alpha-glucosidase activity, in Intestines (PMID 12428451)
- [Dietary Fats co-treated with Streptozocin] inhibits the reaction [Ovalbumin results in increased mast cell degranulation], in Lung, Bronchi (PMID 36547818)
- Metformin promotes the reaction [[Dietary Fats co-treated with Streptozocin] inhibits the reaction [Ovalbumin results in increased mast cell degranulation]], in Lung, Bronchi (PMID 36547818)
- sabeluzole inhibits the reaction [Streptozocin results in decreased mating behavior] (PMID 8417201)
- Streptozocin results in decreased mating behavior (PMID 8417201)
- Acetylcysteine inhibits the reaction [Streptozocin results in increased membrane lipid catabolic process], in Sciatic Nerve (PMID 19840221)
- allyl methyl sulfide inhibits the reaction [Streptozocin results in increased membrane lipid catabolic process], in Serum (PMID 30318971)
- Atorvastatin inhibits the reaction [Streptozocin results in increased membrane lipid catabolic process], in Heart (PMID 17589825)
- Gemfibrozil inhibits the reaction [Streptozocin results in increased membrane lipid catabolic process], in Cardiovascular System (PMID 11216864)
- guaijaverin inhibits the reaction [Streptozocin results in increased membrane lipid catabolic process], in Liver (PMID 30371987)
- [Lipopolysaccharides co-treated with Streptozocin] results in decreased membrane lipid catabolic process, in Liver (PMID 9522273)
- Melatonin inhibits the reaction [Streptozocin results in increased membrane lipid catabolic process], in Blood (PMID 11589752)
- Melatonin inhibits the reaction [Streptozocin results in increased membrane lipid catabolic process], in Testis (PMID 16752005)
- nifuroxazide inhibits the reaction [Streptozocin results in increased membrane lipid catabolic process], in Kidney (PMID 29606028)
- Plant Extracts inhibits the reaction [Streptozocin results in increased membrane lipid catabolic process], in Liver (PMID 16289604)
- Plant Extracts inhibits the reaction [Streptozocin results in increased membrane lipid catabolic process], in Kidney (PMID 16289604)
- Streptozocin results in decreased membrane lipid catabolic process, in Liver (PMID 9522273)
- Streptozocin results in increased membrane lipid catabolic process (PMID 18549673, 21163323)
- Streptozocin results in increased membrane lipid catabolic process, in Cardiovascular System (PMID 11216864)
- Streptozocin results in increased membrane lipid catabolic process, in Liver (PMID 16289604, 30371987)
- Streptozocin results in increased membrane lipid catabolic process, in Kidney (PMID 15957552, 16289604, 29606028)
- Streptozocin results in increased membrane lipid catabolic process, in Heart (PMID 17589825)
- Streptozocin results in increased membrane lipid catabolic process, in Nervous System (PMID 10624784)
- Streptozocin results in increased membrane lipid catabolic process, in Sciatic Nerve (PMID 19840221)
- Streptozocin results in increased membrane lipid catabolic process, in Blood (PMID 11589752)
- Streptozocin results in increased membrane lipid catabolic process, in Testis (PMID 16752005)
- Streptozocin results in increased membrane lipid catabolic process, in Serum (PMID 30318971)
- [Streptozocin results in increased membrane lipid catabolic process] which results in increased abundance of Malondialdehyde, in Liver (PMID 27609014)
- [Vitamin E co-treated with Ascorbic Acid] inhibits the reaction [Streptozocin results in increased membrane lipid catabolic process] (PMID 18549673)
- Zinc inhibits the reaction [[Streptozocin results in increased membrane lipid catabolic process] which results in increased abundance of Malondialdehyde], in Liver (PMID 27609014)
- Melatonin inhibits the reaction [Streptozocin results in decreased memory], in Brain (PMID 31833155)
- Melatonin metabolite inhibits the reaction [Streptozocin results in decreased memory], in Brain (PMID 31833155)
- N-acetyl-N-formyl-5-methoxykynurenamine inhibits the reaction [Streptozocin results in decreased memory], in Brain (PMID 31833155)
- Phycocyanin inhibits the reaction [Streptozocin affects memory] (PMID 32805344)
- Plant Extracts inhibits the reaction [Streptozocin results in decreased memory] (PMID 25037167)
- Rivastigmine inhibits the reaction [Streptozocin affects memory] (PMID 32805344)
- Streptozocin affects memory (PMID 32805344)
- Streptozocin results in decreased memory (PMID 25037167)
- Streptozocin results in decreased memory, in Brain (PMID 31833155)
- Streptozocin results in decreased microvillus organization, in Jejunum (PMID 31009641)
- Zinc inhibits the reaction [Streptozocin results in decreased microvillus organization], in Jejunum (PMID 31009641)
- ferulic acid analog inhibits the reaction [Streptozocin results in decreased mitochondrial respiratory chain complex I], in Hippocampus (PMID 31029786)
- Streptozocin results in decreased mitochondrial respiratory chain complex I, in Hippocampus, Mitochondria (PMID 31029786)
- ferulic acid analog inhibits the reaction [Streptozocin results in decreased mitochondrial respiratory chain complex II, succinate dehydrogenase complex (ubiquinone)], in Hippocampus (PMID 31029786)
- Streptozocin results in decreased mitochondrial respiratory chain complex II, succinate dehydrogenase complex (ubiquinone), in Hippocampus, Mitochondria (PMID 31029786)
- ferulic acid analog inhibits the reaction [Streptozocin results in decreased mitochondrial respiratory chain complex IV], in Hippocampus (PMID 31029786)
- Streptozocin results in decreased mitochondrial respiratory chain complex IV, in Hippocampus, Mitochondria (PMID 31029786)
- 7,3'-dihydroxy-4'-methoxyisoflavone inhibits the reaction [[Dietary Fats co-treated with Streptozocin] results in increased mitochondrion organization], in Kidney Tubules, Proximal, Epithelial Cells, Mitochondria (PMID 31726037)
- [Dietary Fats co-treated with Streptozocin] results in increased mitochondrion organization, in Kidney Tubules, Proximal, Epithelial Cells, Mitochondria (PMID 31726037)
- hesperetin inhibits the reaction [[[Streptozocin co-treated with Dietary Fats] affects monoatomic ion homeostasis] which results in decreased abundance of Potassium], in Serum (PMID 34922902)
- hesperetin inhibits the reaction [[[Streptozocin co-treated with Dietary Fats] affects monoatomic ion homeostasis] which results in decreased abundance of Sodium], in Serum (PMID 34922902)
- Plant Extracts inhibits the reaction [[[Streptozocin co-treated with Dietary Fats] affects monoatomic ion homeostasis] which results in decreased abundance of Potassium], in Serum (PMID 34922902)
- Plant Extracts inhibits the reaction [[[Streptozocin co-treated with Dietary Fats] affects monoatomic ion homeostasis] which results in decreased abundance of Sodium], in Serum (PMID 34922902)
- Quercetin inhibits the reaction [[[Streptozocin co-treated with Dietary Fats] affects monoatomic ion homeostasis] which results in decreased abundance of Potassium], in Serum (PMID 34922902)
- Quercetin inhibits the reaction [[[Streptozocin co-treated with Dietary Fats] affects monoatomic ion homeostasis] which results in decreased abundance of Sodium], in Serum (PMID 34922902)
- [Streptozocin co-treated with Dietary Fats] affects monoatomic ion homeostasis, in Serum (PMID 34922902)
- [[Streptozocin co-treated with Dietary Fats] affects monoatomic ion homeostasis] which results in decreased abundance of Potassium, in Serum (PMID 34922902)
- [[Streptozocin co-treated with Dietary Fats] affects monoatomic ion homeostasis] which results in decreased abundance of Sodium, in Serum (PMID 34922902)
- Streptozocin results in increased monoatomic ion transport, in Kidney Tubules (PMID 2819817)
- Imatinib Mesylate inhibits the reaction [Streptozocin results in increased mononuclear cell migration], in Pancreas (PMID 32710900)
- Streptozocin results in increased mononuclear cell migration, in Pancreas (PMID 32710900)
- Streptozocin affects monounsaturated fatty acid biosynthetic process, in Intestines (PMID 31009641)
- [Streptozocin affects monounsaturated fatty acid biosynthetic process] which results in decreased abundance of Oleic Acid, in Intestines (PMID 31009641)
- [Streptozocin affects monounsaturated fatty acid biosynthetic process] which results in decreased abundance of palmitoleic acid, in Intestines (PMID 31009641)
- Zinc inhibits the reaction [[Streptozocin affects monounsaturated fatty acid biosynthetic process] which results in decreased abundance of Oleic Acid], in Intestines (PMID 31009641)
- Zinc inhibits the reaction [[Streptozocin affects monounsaturated fatty acid biosynthetic process] which results in decreased abundance of palmitoleic acid], in Intestines (PMID 31009641)
- Streptozocin affects N-acetylneuraminate metabolic process, in Liver (PMID 32864810)
- [Streptozocin affects N-acetylneuraminate metabolic process] which results in increased abundance of N-Acetylneuraminic Acid, in Liver (PMID 32864810)
- [Zinc Sulfate results in increased abundance of Zinc] inhibits the reaction [[Streptozocin affects N-acetylneuraminate metabolic process] which results in increased abundance of N-Acetylneuraminic Acid], in Liver (PMID 32864810)
- chebulagic acid inhibits the reaction [[Dietary Fats co-treated with Streptozocin] results in increased necrotic cell death], in Liver (PMID 34470562)
- dapagliflozin affects the reaction [Streptozocin results in increased necrotic cell death], in Kidney Tubules (PMID 37352119)
- [Dietary Fats co-treated with Streptozocin] results in increased necrotic cell death, in Ganglia, Spinal (PMID 35702883)
- [Dietary Fats co-treated with Streptozocin] results in increased necrotic cell death, in Liver (PMID 34470562)
- Glyburide inhibits the reaction [Streptozocin results in increased necrotic cell death], in Pancreas (PMID 33724628)
- Imatinib Mesylate inhibits the reaction [Streptozocin results in increased necrotic cell death], in Pancreas, Acinar Cells (PMID 32710900)
- Imatinib Mesylate inhibits the reaction [Streptozocin results in increased necrotic cell death], in Insulin-Secreting Cells (PMID 32710900)
- piperlongumine inhibits the reaction [Streptozocin results in increased necrotic cell death], in Pancreas (PMID 33724628)
- repaglinide affects the reaction [[Dietary Fats co-treated with Streptozocin] results in increased necrotic cell death], in Ganglia, Spinal (PMID 35702883)
- repaglinide analog affects the reaction [[Dietary Fats co-treated with Streptozocin] results in increased necrotic cell death], in Ganglia, Spinal (PMID 35702883)
- Streptozocin results in increased necrotic cell death, in Pancreas, Acinar Cells (PMID 32710900)
- Streptozocin results in increased necrotic cell death, in Insulin-Secreting Cells (PMID 32710900)
- Streptozocin results in increased necrotic cell death, in Pancreas (PMID 33724628)
- Streptozocin results in increased necrotic cell death, in Kidney Tubules (PMID 37352119)
- Streptozocin results in increased necrotic cell death, in Pancreas, Islets of Langerhans (PMID 38084638)
- [Dietary Fats co-treated with Streptozocin co-treated with Carbamazepine] results in increased negative regulation of adipose tissue development, in Abdominal Fat (PMID 35786680)
- [[Streptozocin co-treated with Carbamazepine] affects the susceptibility to Dietary Fats] which results in increased negative regulation of adipose tissue development, in Liver (PMID 35786680)
- geraniol inhibits the reaction [Streptozocin results in increased negative regulation of ATP citrate synthase activity], in Neocortex, Mitochondria (PMID 24752916)
- geraniol inhibits the reaction [Streptozocin results in increased negative regulation of ATP citrate synthase activity], in Cerebellum, Mitochondria (PMID 24752916)
- geraniol inhibits the reaction [Streptozocin results in increased negative regulation of ATP citrate synthase activity], in Corpus Striatum, Mitochondria (PMID 24752916)
- geraniol inhibits the reaction [Streptozocin results in increased negative regulation of ATP citrate synthase activity], in Hippocampus, Mitochondria (PMID 24752916)
- Streptozocin results in increased negative regulation of ATP citrate synthase activity, in Neocortex, Mitochondria (PMID 24752916)
- Streptozocin results in increased negative regulation of ATP citrate synthase activity, in Cerebellum, Mitochondria (PMID 24752916)
- Streptozocin results in increased negative regulation of ATP citrate synthase activity, in Corpus Striatum, Mitochondria (PMID 24752916)
- Streptozocin results in increased negative regulation of ATP citrate synthase activity, in Hippocampus, Mitochondria (PMID 24752916)
- Streptozocin results in increased negative regulation of cell population proliferation, in Neuroglia, Cell Line, Tumor (PMID 32668280)
- [Berberine co-treated with Streptozocin] results in increased negative regulation of cholesterol biosynthetic process, in Blood (PMID 15066220)
- Streptozocin results in increased negative regulation of feeding behavior (PMID 32233808)
- [Zinc co-treated with Selenium] inhibits the reaction [Streptozocin results in increased negative regulation of feeding behavior] (PMID 32233808)
- bisphenol A diglycidyl ether inhibits the reaction [Calcitriol inhibits the reaction [Streptozocin results in increased negative regulation of flagellated sperm motility]], in Testis (PMID 29953732)
- Calcitriol inhibits the reaction [Streptozocin results in increased negative regulation of flagellated sperm motility], in Testis (PMID 29953732)
- Streptozocin results in increased negative regulation of flagellated sperm motility, in Testis (PMID 29953732)
- Streptozocin results in increased negative regulation of glutathione peroxidase activity, in Myocardium (PMID 19000375)
- Triterpenes inhibits the reaction [Streptozocin results in increased negative regulation of glutathione peroxidase activity], in Myocardium (PMID 19000375)
- 1,3-dimethoxy-5-methyl-2-(3-methyl-6-(1-methylethenyl)-2-cyclohexen-1-yl)benzene inhibits the reaction [4-(3-3,4-p-menthadien-(1,8)-yl)olivetol inhibits the reaction [Streptozocin promotes the reaction [Acetylcholine results in increased negative regulation of heart contraction]]], in Vagus Nerve (PMID 29274332)
- 4-(3-3,4-p-menthadien-(1,8)-yl)olivetol inhibits the reaction [Streptozocin promotes the reaction [Acetylcholine results in increased negative regulation of heart contraction]], in Vagus Nerve (PMID 29274332)
- Streptozocin promotes the reaction [Acetylcholine results in increased negative regulation of heart contraction], in Vagus Nerve (PMID 29274332)
- Ethanol inhibits the reaction [Streptozocin affects negative regulation of heart rate], in Heart (PMID 23500772)
- Streptozocin affects negative regulation of heart rate, in Heart (PMID 23500772)
- Streptozocin results in increased negative regulation of heart rate, in Heart (PMID 29274332)
- geraniol inhibits the reaction [Streptozocin results in increased negative regulation of hexokinase activity], in Liver (PMID 28330423)
- Gliclazide inhibits the reaction [Streptozocin results in increased negative regulation of hexokinase activity], in Liver (PMID 28330423)
- Streptozocin results in increased negative regulation of hexokinase activity, in Liver (PMID 28330423)
- Streptozocin results in increased negative regulation of histone H3-K9 dimethylation, in Kidney Glomerulus (PMID 27652271)
- Cannabidiol inhibits the reaction [Streptozocin results in increased negative regulation of insulin secretion], in Blood (PMID 31499052)
- [Dibutyl Phthalate co-treated with Streptozocin] results in increased negative regulation of insulin secretion, in Blood (PMID 32810643)
- esculetin inhibits the reaction [[Streptozocin co-treated with Dietary Fats] results in increased negative regulation of insulin secretion], in Plasma (PMID 28946194)
- [Streptozocin co-treated with Dietary Fats] results in increased negative regulation of insulin secretion, in Plasma (PMID 28946194)
- Streptozocin results in increased negative regulation of insulin secretion, in Blood (PMID 31499052)
- bisphenol A diglycidyl ether inhibits the reaction [Calcitriol inhibits the reaction [Streptozocin results in increased negative regulation of male germ cell proliferation]], in Testis (PMID 29953732)
- Calcitriol inhibits the reaction [Streptozocin results in increased negative regulation of male germ cell proliferation], in Testis (PMID 29953732)
- Streptozocin results in increased negative regulation of male germ cell proliferation, in Testis (PMID 29953732)
- Streptozocin results in increased negative regulation of microvillus length, in Jejunum (PMID 31009641)
- Zinc inhibits the reaction [Streptozocin results in increased negative regulation of microvillus length], in Jejunum (PMID 31009641)
- Streptozocin results in increased negative regulation of multicellular organism growth, in Serum (PMID 28904557)
- Streptozocin results in increased negative regulation of multicellular organism growth, in Body Regions (PMID 35993117)
- geraniol inhibits the reaction [Streptozocin results in increased negative regulation of NAD(P)H oxidase activity], in Sciatic Nerve (PMID 24752916)
- geraniol inhibits the reaction [Streptozocin results in increased negative regulation of NAD(P)H oxidase activity], in Cerebellum (PMID 24752916)
- geraniol inhibits the reaction [Streptozocin results in increased negative regulation of NAD(P)H oxidase activity], in Corpus Striatum (PMID 24752916)
- geraniol inhibits the reaction [Streptozocin results in increased negative regulation of NAD(P)H oxidase activity], in Neocortex, Mitochondria (PMID 24752916)
- geraniol inhibits the reaction [[Streptozocin results in increased negative regulation of NAD(P)H oxidase activity] which results in decreased thioredoxin-disulfide reductase activity], in Sciatic Nerve (PMID 24752916)
- geraniol inhibits the reaction [[Streptozocin results in increased negative regulation of NAD(P)H oxidase activity] which results in decreased thioredoxin-disulfide reductase activity], in Cerebellum (PMID 24752916)
- geraniol inhibits the reaction [[Streptozocin results in increased negative regulation of NAD(P)H oxidase activity] which results in decreased thioredoxin-disulfide reductase activity], in Corpus Striatum (PMID 24752916)
- Streptozocin results in increased negative regulation of NAD(P)H oxidase activity, in Sciatic Nerve (PMID 24752916)
- Streptozocin results in increased negative regulation of NAD(P)H oxidase activity, in Cerebellum (PMID 24752916)
- Streptozocin results in increased negative regulation of NAD(P)H oxidase activity, in Corpus Striatum (PMID 24752916)
- Streptozocin results in increased negative regulation of NAD(P)H oxidase activity, in Hippocampus (PMID 24752916)
- Streptozocin results in increased negative regulation of NAD(P)H oxidase activity, in Neocortex, Mitochondria (PMID 24752916)
- [Streptozocin results in increased negative regulation of NAD(P)H oxidase activity] which results in decreased thioredoxin-disulfide reductase activity, in Sciatic Nerve (PMID 24752916)
- [Streptozocin results in increased negative regulation of NAD(P)H oxidase activity] which results in decreased thioredoxin-disulfide reductase activity, in Cerebellum (PMID 24752916)
- [Streptozocin results in increased negative regulation of NAD(P)H oxidase activity] which results in decreased thioredoxin-disulfide reductase activity, in Corpus Striatum (PMID 24752916)
- [Streptozocin results in increased negative regulation of NAD(P)H oxidase activity] which results in decreased thioredoxin-disulfide reductase activity, in Hippocampus (PMID 24752916)
- 1,3-dimethoxy-5-methyl-2-(3-methyl-6-(1-methylethenyl)-2-cyclohexen-1-yl)benzene inhibits the reaction [4-(3-3,4-p-menthadien-(1,8)-yl)olivetol inhibits the reaction [Streptozocin results in increased negative regulation of nitric oxide biosynthetic process]], in Serum (PMID 29274332)
- 1,3-dimethoxy-5-methyl-2-(3-methyl-6-(1-methylethenyl)-2-cyclohexen-1-yl)benzene inhibits the reaction [4-(3-3,4-p-menthadien-(1,8)-yl)olivetol inhibits the reaction [Streptozocin results in increased negative regulation of nitric oxide biosynthetic process]], in Myocardium (PMID 29274332)
- 4-(3-3,4-p-menthadien-(1,8)-yl)olivetol inhibits the reaction [Streptozocin results in increased negative regulation of nitric oxide biosynthetic process], in Serum (PMID 29274332)
- 4-(3-3,4-p-menthadien-(1,8)-yl)olivetol inhibits the reaction [Streptozocin results in increased negative regulation of nitric oxide biosynthetic process], in Myocardium (PMID 29274332)
- Atorvastatin inhibits the reaction [Streptozocin results in increased negative regulation of nitric oxide biosynthetic process], in Serum (PMID 30657622)
- Streptozocin results in increased negative regulation of nitric oxide biosynthetic process, in Serum (PMID 29274332, 30657622)
- Streptozocin results in increased negative regulation of nitric oxide biosynthetic process, in Myocardium (PMID 29274332)
- Streptozocin results in increased negative regulation of organ growth, in Kidney (PMID 12242689)
- [Fructose co-treated with Streptozocin] results in increased negative regulation of phosphatase activity, in Testis (PMID 33823243)
- [[Fructose co-treated with Streptozocin] results in increased negative regulation of phosphatase activity] which results in decreased nucleoside triphosphate diphosphatase activity, in Testis (PMID 33823243)
- Metformin inhibits the reaction [[Fructose co-treated with Streptozocin] results in increased negative regulation of phosphatase activity], in Testis (PMID 33823243)
- Metformin inhibits the reaction [[[Fructose co-treated with Streptozocin] results in increased negative regulation of phosphatase activity] which results in decreased nucleoside triphosphate diphosphatase activity], in Testis (PMID 33823243)
- vanillin inhibits the reaction [[Fructose co-treated with Streptozocin] results in increased negative regulation of phosphatase activity], in Testis (PMID 33823243)
- vanillin inhibits the reaction [[[Fructose co-treated with Streptozocin] results in increased negative regulation of phosphatase activity] which results in decreased nucleoside triphosphate diphosphatase activity], in Testis (PMID 33823243)
- IGF2R protein modified form promotes the reaction [Streptozocin results in increased negative regulation of phosphatidylinositol 3-kinase activity], in Heart (PMID 36462176)
- [Streptozocin co-treated with IGF2R protein modified form] results in increased negative regulation of phosphatidylinositol 3-kinase activity, in Heart (PMID 36462176)
- Streptozocin promotes the reaction [IGF2R protein modified form results in increased negative regulation of phosphatidylinositol 3-kinase activity], in Heart (PMID 36462176)
- Streptozocin results in increased negative regulation of phosphatidylinositol 3-kinase activity, in Heart (PMID 36462176)
- Streptozocin results in increased negative regulation of proteasomal protein catabolic process, in Cerebral Cortex (PMID 38049026)
- Vitamin B 12 inhibits the reaction [Streptozocin results in increased negative regulation of proteasomal protein catabolic process], in Cerebral Cortex (PMID 38049026)
- [Streptozocin co-treated with IGF2R protein modified form] results in increased negative regulation of protein kinase B signaling, in Heart (PMID 36462176)
- Streptozocin inhibits the reaction [IGF2R protein modified form results in increased negative regulation of protein kinase B signaling], in Heart (PMID 36462176)
- geraniol inhibits the reaction [Streptozocin results in increased negative regulation of succinate dehydrogenase activity], in Neocortex, Mitochondria (PMID 24752916)
- geraniol inhibits the reaction [Streptozocin results in increased negative regulation of succinate dehydrogenase activity], in Cerebellum, Mitochondria (PMID 24752916)
- geraniol inhibits the reaction [Streptozocin results in increased negative regulation of succinate dehydrogenase activity], in Corpus Striatum, Mitochondria (PMID 24752916)
- geraniol inhibits the reaction [Streptozocin results in increased negative regulation of succinate dehydrogenase activity], in Hippocampus, Mitochondria (PMID 24752916)
- Streptozocin results in increased negative regulation of succinate dehydrogenase activity, in Neocortex, Mitochondria (PMID 24752916)
- Streptozocin results in increased negative regulation of succinate dehydrogenase activity, in Cerebellum, Mitochondria (PMID 24752916)
